Nuclear Factor Kappa B Activation Occurs in the Amnion Prior to Labour Onset and Modulates the Expression of Numerous Labour Associated Genes
Nuclear Factor Kappa B Activation Occurs in the Amnion Prior to Labour Onset and Modulates the Expression of Numerous Labour Associated Genes. Sheri Lim, et al. PLoS One. 2012;7(4):e34707. PMC3317641, Figure 7

Network two incorporated 17 focus genes (upregulated >2.5-fold) involved in cell cycle, embryonic development and tissue development. ACTB (actin, beta, cell motility), AMFR (autocrine motility factor receptor, ubiquitin cycle), ASNS (asparagine synthetase, asparagines biosynthetic pathway), Caspase (caspase recruitment domain family, member 10, activation of NFκB inducing kinase), COTL1 (coactosin-like 1 (Dictyostelium), carbohydrate metabolic process), DUSP14 (dual specificity phosphatase 14, protein amino acid dephosphorylation), ENC1 (ectodermal-neural cortex (with BTB-like domain, actin binding), FOXC1 (forkhead box C1, transcription factor activity), GADD45B (growth arrest and DNA-damage-inducible, beta, activation of MAPKK activity), GSPT1 (G1 to S phase transition 1, transition of mitotic cell cycle, translation), JUB (jub, ajuba homolog (Xenopus laevis), zinc ion binding), LDLR (low density lipoprotein receptor (familial hypercholesterolemia), lipid metabolic process), MYCN (v-myc myelocytomatosis viral related oncogene, neuroblastoma derived (avian), regulation of transcription), PLAUR (plasminogen activator, urokinase receptor, cell motility), SFN (stratifin, negative regulation of protein kinase activity), SOX9 (SRY (sex determining region Y)-box 9 (campomelic dysplasia, autosomal sex-reversal), cell fate specification), TNFSF4 (tumor necrosis factor (ligand) superfamily, member 4 (tax-transcriptionally activated glycoprotein 1, 34 kDa), immune response, cytokine activity).

Candidate Homo sapiens genes, from OCR of the figure and alias matching: GSPT1, GADD45B, FKBP1A, PLAUR, SOX9, COTL1, TNFSF4, DUSP14, OSMR, MYCN, TAP2, FOXC1, AMFR, ASNS, SFN
